Rbm14: innate immunity interactions
Curated in InnateDB. Organism: Mus musculus.

Eed interacts with Rbm14 (physical association). coimmunoprecipitation, stem cell, embryo, PMID 24457600; affinity chromatography technology, PMID 24457600